Sarm1: innate immunity interactions
Curated in InnateDB. Organism: Mus musculus.

- Mapk10 physically interacts with Sarm1 (physical interaction). coimmunoprecipitation, neuron, hippocampus, PMID 17724133
- Sarm1 interacts with Mavs (physical association). anti bait coimmunoprecipitation, neuron, PMID 23499490
- Sdc2 interacts with Sarm1 (physical association). anti bait coimmunoprecipitation, brain, PMID 21555464